Data on one enzyme class from the literature (BRENDA) (part 1 of 2)
Reaction and mechanism in Saccharomyces cerevisiae: (S)-lactaldehyde + NADP+ = 2-oxopropanal + NADPH + H+ (similar enzyme with NADPH-requirement for methylglyoxal reduction, that is inactive with NAD+, NADH and NADP+) [Murata 1985b, Murata 1986]; (S)-lactaldehyde + NADP+ = 2-oxopropanal + NADPH + H+ (catalytic mechanism involving Ser127, Tyr165, and Lys169, overview. In the first step, the hydroxyl groups of the Ser127 and Tyr165 residues form hydrogen bonds with the carbonyl oxygen of isovaleraldehyde, stabilizing its position. Subsequently, the hydroxyl group of Tyr165 donates a hydrogen to the carbonyl through deprotonation. Concomitantly, NADPH releases a hydrogen from the B-face of the nicotinamide ring onto the susceptible position of the carbonyl group. Thus, the carbonyl group is reduced to an alcohol group, and the isoamyl alcohol and NADP+ are produced. Upon reduction of the carbonyl group, the hydrogen bond between the side chain of Tyr165 and isoamyl alcohol is broken. With the redox state change, the conformation of NADP+ also may change, accompanied by the opening of the interdomain cleft for the release of the product) [Guo 2014b]
Natural substrates and products in Saccharomyces cerevisiae: methylglyoxal + NADPH => lactaldehyde + NADP+ (similar enzyme with NADPH requirement, no reaction with NAD+, NADH and NADP+) [Murata 1985a]; methylglyoxal + NADPH -> lactaldehyde + NADP+ [Murata 1985b, Murata 1986]; important role in the suppression of filamentation in response to isoamyl alcohol [Hauser 2007]; isovaleraldehyde + NADPH + H+ -> isoamyl alcohol + NADP+ (catalytic mechanism involving Ser127, Tyr165, and Lys169, overview. The carbonyl oxygen interactswith the side chain of Ser127, Tyr165 through hydrogen bonds (about 2.7 A), giving a distance of 3.0 A between the C4 atom of the nicotinamide and the carbonyl carbon of substrate) [Guo 2014b]; methylglyoxal + NADPH + H+ <=> (S)-lactaldehyde + NADP+ [Guo 2014b]; methylglyoxal + NADPH + H+ -> (S)-lactaldehyde + NADP+ [Borelli 2019]
Substrates and products in Saccharomyces cerevisiae: glyoxal + NADPH => glycolaldehyde + NADP+ [Murata 1985a]; methylglyoxal + NADPH + H+ <=> L-lactaldehyde + NADP+ [Murata 1985a]; NADPH required [Murata 1985a]; phenylglyoxal + NADPH -> hydroxyphenylacetaldehyde + NADP+ [Murata 1985a]; methylglyoxal + NADPH + H+ -> (R)-lactataldehyde + NADP+ [Chen 2003]; methylglyoxal + NADPH + H+ -> lactaldehyde + NADP+ [Hauser 2007]; enzyme displays also isovaleraldehyde reductase activity (EC 1.1.1.265) [Hauser 2007]; ethyl (2R)-2-methyl-3-oxobutanoate + NADPH + H+ -> ethyl (2R,3S)-3-hydroxy-2-methylbutanoate + NADP+ (product: 86% yield, 70% (2R,3S)-enantiomer in a strain lacking fatty acid synthase activity and overexpressing Gre2) [Rodriguez 2001]; ethyl 3-oxobutanoate + NADPH + H+ -> ethyl (3S)-3-hydroxybutanoate + NADP+ (product: 83% yield, 98% S-enantiomer in a strain lacking fatty acid synthase activity and overexpressing Gre2) [Rodriguez 2001]; ethyl 3-oxohexanoate + NADPH + H+ -> ethyl (3S)-3-hydroxyhexanoate + NADP+ (product: 90% yield, 98% S-enantiomer in a strain lacking fatty acid synthase activity and overexpressing Gre2) [Rodriguez 2001]; ethyl 3-oxopentanoate + NADPH + H+ -> ethyl (3S)-3-hydroxypentanoate + NADP+ (product: 87% yield, 98% S-enantiomer in a strain lacking fatty acid synthase activity and overexpressing Gre2) [Rodriguez 2001]; methyl 3-oxobutanoate + NADPH + H+ -> methyl (3S)-3-hydroxybutanoate + NADP+ (product: 76% yield, 98% S-enantiomer in a strain lacking fatty acid synthase activity and overexpressing Gre2) [Rodriguez 2001]; methyl 3-oxopentanoate + NADPH + H+ -> methyl (3S)-3-hydroxypentanoate + NADP+ (product: 85% yield, 98% S-enantiomer in a strain lacking fatty acid synthase activity and overexpressing Gre2) [Rodriguez 2001]; (S)-lactaldehyde + NADP+ <=> methylglyoxal + NADPH + H+ [Guo 2014b]; isovaleraldehyde + NADPH + H+ -> isoamyl alcohol + NADP+ (catalytic mechanism involving Ser127, Tyr165, and Lys169, overview. The carbonyl oxygen interacts with the side chain of Ser127, Tyr165 through hydrogen bonds (about 2.7 A), giving a distance of 3.0 A between the C4 atom of the nicotinamide and the carbonyl carbon of substrate) [Guo 2014b]; the substrate recognition and the catalytic mechanism underlie the stereoselective reduction of Gre2. Analysis of the substrate-binding site using computational simulation and enzymatic activity assays, noticeable induced fit upon NADPH binding, overview. In Gre2, the hydrophobic residues Phe85, Tyr128 and Tyr198 combine with Phe132 and Val162 to form one funneled pocket which consists of one broad pocket entrance and one deep hydrophobic channel. The extended hydrophobic entrance of Gre2 plays a role in accommodating a wide variety of carbonyl compounds, such as diketones, aliphatic and cyclic alpha- and beta-keto esters and aldehydes.The deep hydrophobic channel prefers to identify a substrate with a linear substrate. That is why Gre2 shows high reduction activity to butanal, pentanal and 2,5-hexanedione, as well as some aldehydes [Guo 2014b]
Cofactors in Saccharomyces cerevisiae: NADPH [Murata 1985b, Murata 1986, Chen 2003, Hauser 2007, Borelli 2019]; NADP+ [Guo 2014b]; NADPH (dependent on) [Guo 2014b]
Activators (+) in Saccharomyces cerevisiae: 2-mercaptoethanol (activates) [Murata 1985a]; dithiothreitol (activates) [Murata 1985a]; glutathione (activates) [Murata 1985a]; L-cysteine (activates) [Murata 1985a]; Triton X-100 (activates) [Murata 1985a]; Tween 80 (activates) [Murata 1985a]
Inhibitors (-) in Saccharomyces cerevisiae: Hg2+ [Murata 1985a]; iodoacetate [Murata 1985a]; N-dodecanoylsarcosine [Murata 1985a]; N-ethylmaleimide [Murata 1985a]; NADP+ [Murata 1985a]; p-chloromercuribenzoate [Murata 1985a]; sodium cholate [Murata 1985a]; sodium dodecylsulfate [Murata 1985a]
KM in Saccharomyces cerevisiae: 0.0002 mM for NADPH [Murata 1985a]; 1.54 mM for Phenylglyoxal [Murata 1985a]; 5.88 mM for methylglyoxal [Murata 1985a]
Specific activity in Saccharomyces cerevisiae: 8.38 µmol/min/mg [Murata 1985a]; 8.35 µmol/min/mg [Chen 2003]
Function in Saccharomyces cerevisiae: physiological function (in strains lacking Gre2 activity, which are subjected to environmental stress straining the cell membrane, growth is significantly and exclusively reduced. No compensatory mechanisms are activated due to loss of Gre2p during growth in favourable conditions (synthetic defined media, no stress), but a striking and highly specific induction of the ergosterol biosynthesis pathway, enzymes Erg10, Erg19 and Erg6, is observed in Gre2 mutant strains during growth in a stress conditions in which lack of Gre2 significantly affects growth. Mutant strains display vastly impaired tolerance exclusively to agents targeting the ergosterol biosynthesis) [Warringer 2006]; evolution (the enzyme belongs to the short-chain dehydrogenase/reductase (SDR) superfamily, which includes various oxidoreductases, some isomerases and lyases) [Guo 2014b]; Gre2 forms a homodimer, each subunit of which contains an N-terminal Rossmann-fold domain and a variable C-terminal domain, which participates in substrate recognition. The induced fit upon binding to the cofactor NADPH makes the two domains shift toward each other, producing an interdomain cleft that better fits the substrate. The substrate-binding pocket structure determines the stringent substrate stereoselectivity for catalysis [Guo 2014b]; physiological function (the Saccharomyces cerevisiae enzyme serves as a versatile enzyme that catalyzes the stereoselective reduction of a broad range of substrates including aliphatic and aromatic ketones, diketones, as well as aldehydes, using NADPH as the cofactor) [Guo 2014b]; evolution (the organism contains 4 MGR gene copies) [Borelli 2019]; metabolism (metabolic pathways related to xylose and glucose consumption involving methylgyoxal reductase, overview) [Borelli 2019]; evolutionary analysis suited for comparative genomics of xylose-consuming yeasts, searching for of positive selection on genes associated with glucose and xylose metabolism in the xylose-fermenters' clade. Expansion, positive selectionmarks, and convergence as evidence supporting the hypothesis that natural selection is shaping the evolution of the methylglyoxal reductases. A metabolic model suggests that selected codons among these proteins cause a putative change in cofactor preference from NADPH to NADH that alleviates cellular redox imbalance [Borelli 2019]; physiological function (model for MGR role in oxidative imbalance, overview) [Borelli 2019]
Localisation in Saccharomyces cerevisiae: cytosol [Borelli 2019]
Post-translational modification in Saccharomyces cerevisiae: glycoprotein (6.6% carbohydrate, similar enzyme with NADPH-requirement for methylglyoxal reduction, that is inactive with NAD+, NADH and NADP+) [Murata 1985a]
Variants in Saccharomyces cerevisiae: creation of a knockout mutant that forms large, invasive filaments [Hauser 2007]; F132A/V162A (the replacement of Phe132/Val162, with Ala results in the elevation of enzymatic activity toward isovaleraldehyde, probably via enlarging the pocket entrance) [Guo 2014b]
Subunits in Saccharomyces cerevisiae: homodimer (enzyme Gre2 forms a homodimer, each subunit of which contains an N-terminal Rossmann-fold domain and a variable C-terminal domain, which participates in substrate recognition. The induced fit upon binding to the cofactor NADPH makes the two domains shift toward each other, producing an interdomain cleft that better fits the substrate) [Guo 2014b]
Molecular weight in Saccharomyces cerevisiae: 43000 Da (gel filtration, SDS-PAGE) [Murata 1985a]
pH optimum in Saccharomyces cerevisiae: 7.5 (assay at) [Guo 2014b]
Temperature optimum in Saccharomyces cerevisiae: 30 °C (assay at) [Guo 2014b]
Storage in Saccharomyces cerevisiae: -20°C [Murata 1985a]
Crystal structure in Saccharomyces cerevisiae: in complex with NADP, to 3.2 A resolution. Monoclinic space group P21, two Gre2 protomers per asymmetric unit [Breicha 2010]; crystal structures in an apo-form at 2.00 A and NADPH-complexed form at 2.40 A resolution. Gre2 forms a homodimer, each subunit of which contains an N-terminal Rossmann-fold domain and a variable C-terminal domain, which participates in substrate recognition. The induced fit upon binding to the cofactor NADPH makes the two domains shift toward each other, producing an interdomain cleft that better fits the substrate [Guo 2014a]; purified recombinant enzyme in apoform and in a complex with NADPH, X-ray diffraction structure determination and analysis at 2.0 A and 2.4 A, respectively [Guo 2014b]
Cloning in Saccharomyces cerevisiae: similar enzyme with NADPH-requirement for methylglyoxal reduction, that is inactive with NAD+, NADH and NADP+ [Murata 1985b]; GRE2 [Chen 2003]; expression in Escherichia coli [Breicha 2010, Guo 2014a]; gene gre2, recombinant expression of His6-tagged type and mutant enzymes in Escherichia coli strain BL21(DE3) [Guo 2014b]; gene GRE2 [Borelli 2019]; gene GRE3 [Borelli 2019]
Purification in Saccharomyces cerevisiae: similar enzyme with NADPH-requirement for methylglyoxal reduction, that is inactive with NAD+, NADH and NADP+ [Murata 1985a]; partial [Chen 2003]; recombinant His6-tagged wild-type and mutant enzymes from Escherichia coli strain BL21(DE3) by nickel affinity chromatography and gel filtration, followed by ultrafiltration [Guo 2014b]
Application in Saccharomyces cerevisiae: synthesis (engineeering of Sacharomyces cerevisiae for specific reduction of a variety of carbonyl compounds by altering the levels of fatty acid synthase Fas, aldo-keto reductase Ypr1 and R-acetoxy ketone reductase Gre2. By choosing the appropriate engineered yeast strain, it is possible to prepare many of the alcohols in high stereochemical purities and good chemical yields. For example, in the reductions of some alpha-unsubstituted beta-keto esters, genetically disabling Fas virtually eliminates production of (3R)-alcohols. Overexpressing (3S)-selective reductase Gre2 in the Fas knockout strain gives yeast cells that reduce these ketones to the corresponding (3S)-alcohols in >98% ee in each case) [Rodriguez 2001]
Substrates and products in Synechococcus sp.: 2-nitrobenzaldehyde + NADPH -> 2-nitrobenzyl alcohol + NADP+ [Xu 2006]; 3-nitrobenzaldehyde + NADPH + H+ -> 3-nitrobenzyl alcohol + NADP+ [Xu 2006]; 4-nitrobenzaldehyde + NADPH + H+ -> 4-nitrobenzyl alcohol + NADP+ [Xu 2006]; acetaldehyde + NADPH + H+ -> ethanol + NADP+ [Xu 2006]; benzaldehyde + NADPH -> benzyl alcohol + NADP+ [Xu 2006]; crotonaldehyde + NADPH -> (2Z)-but-2-en-1-ol + NADP+ [Xu 2006]; D-arabinose + NADPH -> ? + NADP+ [Xu 2006]; D-galactose + NADPH -> ? + NADP+ [Xu 2006]; D-glucose + NADPH -> ? + NADP+ [Xu 2006]; D-xylose + NADPH -> ? + NADP+ [Xu 2006]; diacetyl + NADPH -> ? + NADP+ [Xu 2006]; dihydroxyacetone + NADPH -> glycerol + NADP+ [Xu 2006]; DL-glyceraldehyde + NADPH -> glycerol + NADP+ [Xu 2006]; isatin + NADPH -> ? + NADP+ [Xu 2006]; isopentaldehyde + NADPH + H+ -> isopentanol + NADP+ [Xu 2006]; L-arabinose + NADPH + H+ <=> ? [Xu 2006]; methylglyoxal + NADPH -> lactaldehyde + NADP+ [Xu 2006]; ninhydrin + NADPH -> ? + NADP+ [Xu 2006]; succinic semialdehyde + NADPH -> ? + NADP+ [Xu 2006]
Cofactors in Synechococcus sp.: NADPH [Xu 2006]
KM in Synechococcus sp.: 0.08 mM for methylglyoxal (1 mM) [Xu 2006]; 0.31 mM for 2-nitrobenzaldehyde (1 mM) [Xu 2006]; 0.56 mM for DL-glyceraldehyde (1 mM) [Xu 2006]; 0.85 mM for 4-nitrobenzaldehyde (1 mM) [Xu 2006]; 0.91 mM for 3-Nitrobenzaldehyde (1 mM) [Xu 2006]; 1.33 mM for isopentaldehyde (1 mM) [Xu 2006]; 1.69 mM for benzaldehyde (1 mM) [Xu 2006]; 104 mM for D-xylose (50 mM) [Xu 2006]; 160 mM for D-galactose (50 mM) [Xu 2006]; 234 mM for L-arabinose (50 mM) [Xu 2006]; 445 mM for D-glucose (50 mM) [Xu 2006]
kcat in Synechococcus sp.: 0.52 s-1 for DL-glyceraldehyde (1 mM) [Xu 2006]; 0.62 s-1 for D-glucose (50 mM) [Xu 2006]; 0.65 s-1 for isopentaldehyde (1 mM) [Xu 2006]; 0.68 s-1 for D-galactose (50 mM) [Xu 2006]; 0.85 s-1 for methylglyoxal (1 mM) [Xu 2006]; 1.05 s-1 for benzaldehyde (1 mM) [Xu 2006]; 1.12 s-1 for 3-Nitrobenzaldehyde (1 mM) [Xu 2006]; 1.22 s-1 for D-xylose (50 mM) [Xu 2006]; 1.24 s-1 for 4-nitrobenzaldehyde (1 mM) [Xu 2006]; 1.27 s-1 for L-arabinose (50 mM) [Xu 2006]; 1.31 s-1 for 2-nitrobenzaldehyde (1 mM) [Xu 2006]
Specific activity in Synechococcus sp.: 0.038 µmol/min/mg (1 mM acetaldehyde as substrate) [Xu 2006]; 0.047 µmol/min/mg (1 mM crotonaldehyde as substrate) [Xu 2006]; 0.047 µmol/min/mg (1 mM isatin as substrate) [Xu 2006]; 0.048 µmol/min/mg (1 mM dihydroxyacetone as substrate) [Xu 2006]; 0.109 µmol/min/mg (50 mM D-glucose as substrate) [Xu 2006]; 0.211 µmol/min/mg (1 mM ninhydrin as substrate) [Xu 2006]; 0.225 µmol/min/mg (1 mM succinic semialdehyde as substrate) [Xu 2006]; 0.24 µmol/min/mg (50 mM D-galactose as substrate) [Xu 2006]; 0.364 µmol/min/mg (50 mM L-arabinose as substrate) [Xu 2006]; 0.373 µmol/min/mg (1 mM diacetyl as substrate) [Xu 2006]; 0.507 µmol/min/mg (1 mM DL-glyceraldehyde as substrate) [Xu 2006]; 0.641 µmol/min/mg (1 mM isopentaldehyde as substrate) [Xu 2006]; 0.651 µmol/min/mg (1 mM benzaldehyde as substrate) [Xu 2006]; 0.66 µmol/min/mg (50 mM D-xylose as substrate) [Xu 2006]; 1.072 µmol/min/mg (1 mM 3-nitrobenzaldehyde as substrate) [Xu 2006]; 1.091 µmol/min/mg (1 mM 4-nitrobenzaldehyde as substrate) [Xu 2006]; 1.206 µmol/min/mg (1 mM 2-nitrobenzaldehyde as substrate) [Xu 2006]; 1.278 µmol/min/mg (1 mM methylglyoxal as substrate) [Xu 2006]
pH optimum in Synechococcus sp.: 6 [Xu 2006]
pH stability in Synechococcus sp.: 5-7.5 (enzymic activity declined rapidly when pH values were higher than 7.5 or lower than 5) [Xu 2006]
Reaction and mechanism in Aspergillus niger: (S)-lactaldehyde + NADP+ = 2-oxopropanal + NADPH + H+ (similar enzyme with NADPH-requirement for methylglyoxal reduction, that is inactive with NAD+, NADH and NADP+) [Inoue 1988]
Natural substrates and products in Aspergillus niger: methylglyoxal + NADPH -> lactaldehyde + NADP+ (similar enzyme with NADPH requirement) [Inoue 1988]
Substrates and products in Aspergillus niger: acetaldehyde + NADPH + H+ -> ethanol + NADP+ (enzyme MGR II) [Inoue 1988]; glyoxal + NADPH -> glycolaldehyde + NADP+ (enzymes MGR I and MGR II) [Inoue 1988]; enzyme MGR I: specific for 2-oxoaldehydes (glyoxal phenylglyoxal), enzyme MGR II: active towards 2-oxoaldehydes (glyoxal, methylglyoxal, phenylglyoxal), 4,5-dioxovalerate and some aldehydes (propionaldehyde and acetaldehyde) [Inoue 1988]; phenylglyoxal + NADPH -> hydroxyphenylacetaldehyde + NADP+ (enzymes MGR I and MGR II) [Inoue 1988]; propionaldehyde + NADPH -> propanol + NADP+ (enzyme MGR II) [Inoue 1988]
Cofactors in Aspergillus niger: NADPH (NADPH required) [Inoue 1988]
Metals and ions in Aspergillus niger: Co2+ (activates enzyme MGR I, slightly inhibits enzyme MGR II) [Inoue 1988]
Activators (+) in Aspergillus niger: iodoacetate (activation of enzyme MGR I, inhibition of enzyme MGR II) [Inoue 1988]; N-ethylmaleimide (activation of enzyme MGR I, inhibition of enzyme MGR II) [Inoue 1988]; p-chloromercuribenzoate (activation of enzyme MGR I, inhibition of enzyme MGR II) [Inoue 1988]
Inhibitors (-) in Aspergillus niger: 2-mercaptoethanol [Inoue 1988]; Ca2+ (enzymes MGR I (slightly), MGR II) [Inoue 1988]; Co2+ (activates enzyme MGR I, slightly inhibits enzyme MGR II) [Inoue 1988]; Cu2+ (enzymes MGR I and MGR II) [Inoue 1988]; dithiothreitol [Inoue 1988]; EDTA [Inoue 1988]; Glyoxal (in absence of NADPH) [Inoue 1988]; iodoacetate (activation of enzyme MGR I, inhibition of enzyme MGR II) [Inoue 1988]; methylglyoxal (in absence of NADPH) [Inoue 1988]; Mg2+ (enzymes MGR I and MGR II) [Inoue 1988]; Mn2+ (enzymes MGR I, MGR II) [Inoue 1988]; N-ethylmaleimide (activation of enzyme MGR I, inhibition of enzyme MGR II) [Inoue 1988]; NADP+ [Inoue 1988]; Ni2+ (enzyme MGR I) [Inoue 1988]; p-chloromercuribenzoate (activation of enzyme MGR I, inhibition of enzyme MGR II) [Inoue 1988]; Phenylglyoxal (in absence of NADPH) [Inoue 1988]; Zn2+ (enzyme MGR I) [Inoue 1988]
KM in Aspergillus niger: 0.0068 mM for NADPH (enzyme MGR II) [Inoue 1988]; 0.054 mM for NADPH (enzyme MGR I) [Inoue 1988]; 0.7 mM for methylglyoxal [Inoue 1988]; 1.43 mM for methylglyoxal (enzyme MGR I) [Inoue 1988]; 4.35 mM for Phenylglyoxal (enzyme MGR II) [Inoue 1988]; 10 mM for Glyoxal (enzyme MGR II) [Inoue 1988]; 15.4 mM for methylglyoxal (enzyme MGR I) [Inoue 1988]
Specific activity in Aspergillus niger: 0.83 µmol/min/mg (enzyme MGR I) [Inoue 1988]; 7.77 µmol/min/mg (enzyme MGR II) [Inoue 1988]
Subunits in Aspergillus niger: monomer (1 * 36000, enzyme MGR I, 1 * 38000, enzyme MGR II, similar enzyme with NADPH-requirement for methylglyoxal reduction, that is inactive with NAD+, NADH and NADP+, SDS-PAGE) [Inoue 1988]
Molecular weight in Aspergillus niger: 36000 Da (1 * 36000, enzyme MGR I, 1 * 38000, enzyme MGR II, similar enzyme with NADPH-requirement for methylglyoxal reduction, that is inactive with NAD+, NADH and NADP+, SDS-PAGE) [Inoue 1988]; 37000 Da (enzyme MGR I, similar enzyme with NADPH-requirement for methylglyoxal reduction, that is inactive with NAD+, NADH and NADP+, gel filtration) [Inoue 1988]; 38000 Da (enzyme MGR II, similar enzyme with NADPH-requirement for methylglyoxal reduction, that is inactive with NAD+, NADH and NADP+, gel filtration) [Inoue 1988]
pH optimum in Aspergillus niger: 6.5 (enzyme MGR I) [Inoue 1988]; 9 (enzyme MGR II) [Inoue 1988]
Storage in Aspergillus niger: 4°C [Inoue 1988]
Purification in Aspergillus niger: two methylglyoxylate reductases: MGR I and MGR II, similar enzyme with NADPH-requirement for methylglyoxal reduction, that is inactive with NAD+, NADH and NADP+ [Inoue 1988]
Substrates and products in Kluyveromyces marxianus: heptanal + NADPH + H+ => heptan-1-ol + NADP+ [Akita 2015]; isovaleraldehyde + NADPH + H+ => isoamyl alcohol + NADP+ [Akita 2015]; methyl glyoxal + NADPH + H+ => ? + NADP+ [Akita 2015]; enzyme shows strong activities toward linear aldehydes, such as 1-heptanal, valeraldehyde and 1-octanal, but no activity toward HMF, propionaldehyde, D-alanine, L-alanine, D-lactate, L-lactate or pyruvate. Enzyme has no NADP+-dependent oxidative activity toward corresponding alcohol analogs, including 1-hexanol, 1-heptanol, isoamyl alcohol, isobutanol, 1-octanol and 2-propanol [Akita 2015]; enzyme shows strong activities toward linear aldehydes, such as heptanal, valeraldehyde and octanal, but no activity toward HMF, propionaldehyde, D-alanine, L-alanine, D-lactate, L-lactate or pyruvate. Enzyme has no NADP+-dependent oxidative activity toward corresponding alcohol analogs, including 1-hexanol, 1-heptanol, isoamyl alcohol, isobutanol, 1-octanol and 2-propanol [Akita 2015]; octanal + NADPH + H+ => octan-1-ol + NADP+ [Akita 2015]; p-anisaldehyde + NADPH + H+ => p-anisalcohol + NADP+ [Akita 2015]; pentanal + NADPH + H+ => pentan-1-ol + NADP+ [Akita 2015]; valeraldehyde + NADPH + H+ => amyl alcohol + NADP+ [Akita 2015]
Cofactors in Kluyveromyces marxianus: no activity with NADH [Akita 2015]; NADH is inert [Akita 2015]; NADPH [Akita 2015]
KM in Kluyveromyces marxianus: 0.028 mM for NADPH (pH 6.0, 25°) [Akita 2015]; 0.034 mM for NADPH (pH 6.0, 25°) [Akita 2015]; 0.43 mM for methyl glyoxal (pH 6.0, 25°) [Akita 2015]; 1.6 mM for methyl glyoxal (pH 6.0, 25°) [Akita 2015]
kcat in Kluyveromyces marxianus: 2.5 s-1 for methyl glyoxal (pH 6.0, 25°) [Akita 2015]; 2.67 s-1 for NADPH (pH 6.0, 25°) [Akita 2015]; 3.67 s-1 for NADPH (pH 6.0, 25°) [Akita 2015]; 4 s-1 for methyl glyoxal (pH 6.0, 25°) [Akita 2015]
Specific activity in Kluyveromyces marxianus: 0.96 µmol/min/mg (substrate methylglyoxal, pH 6.0, 25°C) [Akita 2015]; 1.1 µmol/min/mg (substrate p-anisaldehyde, pH 6.0, 25°C) [Akita 2015]; 2.1 µmol/min/mg (substrate octanal, pH 6.0, 25°C) [Akita 2015]; 2.1 µmol/min/mg (substrate valeraldehyde, pH 6.0, 25°C) [Akita 2015]; 3 µmol/min/mg (substrate heptanal, pH 6.0, 25°C) [Akita 2015]; 3.2 µmol/min/mg (substrate methyl glyoxal, pH 6.0, 25°C) [Akita 2015]; 3.3 µmol/min/mg (substrate isovaleraldehyde, pH 6.0, 25°C) [Akita 2015]; 4.2 µmol/min/mg (substrate isovaleraldehyde, pH 6.0, 25°C) [Akita 2015]; 4.5 µmol/min/mg (substrate p-anisaldehyde, pH 6.0, 25°C) [Akita 2015]; 5.3 µmol/min/mg (substrate octanal, pH 6.0, 25°C) [Akita 2015]; 5.9 µmol/min/mg (substrate valeraldehyde, pH 6.0, 25°C) [Akita 2015]; 6.9 µmol/min/mg (substrate heptanal, pH 6.0, 25°C) [Akita 2015]
Subunits in Kluyveromyces marxianus: monomer (1 * 37000, SDS-PAGE) [Akita 2015]
Molecular weight in Kluyveromyces marxianus: 35800 Da (gel filtration) [Akita 2015]; 36900 Da (gel filtration) [Akita 2015]; 37000 Da (1 * 37000, SDS-PAGE) [Akita 2015]
pH optimum in Kluyveromyces marxianus: 6 [Akita 2015]
Temperature optimum in Kluyveromyces marxianus: 45 °C [Akita 2015]; 50 °C [Akita 2015]
Thermal stability in Kluyveromyces marxianus: 40 °C (below 40°C, 30 min, 80% residual activity) [Akita 2015]; 50 °C (30 min, complete loss of activity) [Akita 2015]; 50 °C (30 min, 26% residual activity) [Akita 2015]
Cloning in Kluyveromyces marxianus: expression in Escherichia coli [Akita 2015]
Natural substrates and products in Candida albicans: methylglyoxal + NADH + H+ -> (S)-lactaldehyde + NAD+ [Nguyen 2019]; methylglyoxal + NADPH + H+ -> (S)-lactaldehyde + NADP+ [Nguyen 2019]
Substrates and products in Candida albicans: CaGre2 exhibits a stronger affinity for NADPH than NADH [Nguyen 2019]
Cofactors in Candida albicans: Gre2 uses NADPH or NADH as an electron donor to reduce the cytotoxic methylglyoxal to lactaldehyde. The cofactor-binding domain of CaGre2 adopts a typical Rossmann-fold motif, which is a beta-sheet composed of seven parallel beta-strands (beta1-7 with strand topology 3-2-1-4-5-6-7) that form the hydrophobic core of the domain surrounded by nine alpha-helices (alpha1-5, alpha7-8, alpha10, and alpha13) on both sides of the beta-sheet. Additionally, the conserved dinucleotide-binding motif (G11A12T13G14F15I16A17), which is responsible for the binding of NADPH, is exhibited as a loop followed by beta1 and a partial helix of alpha1. The C-terminal substrate-binding domain is formed by five helices (alpha6, alpha9, alpha11-12, and alpha14) and three twisted beta-strands (beta1', beta2', beta3'), with lengths ranging from 5 to 16 and from 3 to 6 residues, respectively [Nguyen 2019]; NADH [Nguyen 2019]; NADPH (preferred cofactor, comparisons with NAD(P)H binding sites from other species, overview) [Nguyen 2019]
Function in Candida albicans: evolution (the enzyme is a member of the short-chain dehydrogenase/reductase (SDR) superfamily. The 3D structures of SDR enzymes all display a typical Rossman fold for cofactor binding with highly similar alpha/beta patterns and a central beta-sheet. Furthermore, the key active site, a catalytic triad of Tyr, Lys, and Ser, is found in almost all SDR forms) [Nguyen 2019]; enzyme sequence and structure comparisons, overview [Nguyen 2019]; physiological function (Gre2 is a key enzyme in the methylglyoxal detoxification pathway. It uses NADPH or NADH as an electron donor to reduce the cytotoxic methylglyoxal to lactaldehyde) [Nguyen 2019]
Localisation in Candida albicans: cytosol [Nguyen 2019]
Crystal structure in Candida albicans: purified recombinant His-tagged enzyme Gre2 in apo-form and NADPH-complexed form, hanging drop vapor diffusion method, 24 mg/ml protein with or without 2 mM NADPH, with reservoir solution including 30% v/v glycerol, method, optimized, X-ray diffraction structure determination and analysis at resolutions of 2.8 and 3.02 A, respectively [Nguyen 2019]
Cloning in Candida albicans: gene GRE2, recombinant expression of His-tagged enzyme in Escherichia coli strain BL21 Star (DE3) [Nguyen 2019]
Purification in Candida albicans: recombinant His-tagged enzyme from Escherichia coli strain BL21 Star (DE3) by nickel affinity chromatography and preparative gel filtration [Nguyen 2019]

Enzyme: EC 1.1.1.283: methylglyoxal reductase (NADPH).
Synonyms: AKR, aldo-keto reductase, AlrA, CaGre2, CANTEDRAFT_112488, D-lactaldehyde dehydrogenase, EC 1.1.1.78, Gre2, GRE2 gene product, GRE2/YOL151W, Gre2p, GRE3, GRP2, Lbuc_0522, MeGR, Mer, methylglyoxal reductase, methylglyoxal reductase (NADPH dependent), methylglyoxal/isovaleraldehyde reductase, MG reductase, MG-specific aldolase reductase, MGR, More, NADPH-dependent methylglyoxal reductase, NADPH-linked aldolase reductase, PAS_chr3_0744, SakR1, YGL039w1, YGL039w2, YOL151W, YOL151w gene product
KEGG pathways: Biosynthesis of secondary metabolites; Glycerolipid metabolism; Glycolysis / Gluconeogenesis; Microbial metabolism in diverse environments; Propanoate metabolism; Pyruvate metabolism
MetaCyc pathways: D-galacturonate degradation IV; cytidine-5'-diphosphate-glycerol biosynthesis; methylglyoxal degradation IV; methylglyoxal degradation V
BRENDA pathways: chorismate metabolism; degradation of sugar acids; lipid metabolism
Protein in Saccharomyces cerevisiae: similar enzyme with NADPH-requirement for methylglyoxal reduction, that is inactive with NAD+, NADH and NADP+ [Murata 1985a, Murata 1985b, Murata 1986]; studied in [Chen 2003]; wild type strains IWD72 and BY4741 and enzyme knockout mutants, knockout mutant forms large, invasive filaments, activity increases at 5-6 h of cultivation in the presence of 0.5% isoamyl alcohol and then quickly declines to become undetectable after 8 h [Hauser 2007]; GRE2 (Q12068) [Breicha 2010, Guo 2014a, Rodriguez 2001, Warringer 2006, Guo 2014b]; GRE3 (P38715), GRE2 (Q12068) [Borelli 2019]
Names used in Saccharomyces cerevisiae: EC 1.1.1.78 (formerly) [Chen 2003]; D-lactaldehyde dehydrogenase (for the reverse reaction) [Hauser 2007]; GRE2 gene product [Hauser 2007]; Gre2p [Hauser 2007]; methylglyoxal reductase [Hauser 2007, Borelli 2019]; methylglyoxal reductase (NADPH dependent) [Hauser 2007]; enzyme displays also isovaleraldehyde reductase activity (EC 1.1.1.265) [Hauser 2007]; YOL151w gene product [Hauser 2007]; Gre2 [Breicha 2010, Guo 2014a, Rodriguez 2001, Warringer 2006, Guo 2014b, Borelli 2019]; YOL151W [Warringer 2006]; GRE2/YOL151W [Guo 2014b]; methylglyoxal/isovaleraldehyde reductase [Guo 2014b]; NADPH-dependent methylglyoxal reductase [Guo 2014b]; GRE3 [Borelli 2019]; MGR [Borelli 2019]
Protein in Synechococcus sp.: strain PCC 7002 [Xu 2006]
Names used in Synechococcus sp.: AKR [Xu 2006]; aldo-keto reductase [Xu 2006]; SakR1 [Xu 2006]
Protein in Aspergillus niger: 2 methylglyoxylate reductases: MGR I and MGR II, similar enzyme with NADPH-requirement for methylglyoxal reduction, that is inactive with NAD+, NADH and NADP+ [Inoue 1988]
Protein in Kluyveromyces marxianus: A0A0E4AX59, A0A0E4AY21 [Akita 2015]
Names used in Kluyveromyces marxianus: YGL039w1 [Akita 2015]; YGL039w2 [Akita 2015]
Protein in Candida albicans: GRE2 (A0A1D8PHQ6) [Nguyen 2019]
Names used in Candida albicans: CaGre2 [Nguyen 2019]; Gre2 [Nguyen 2019]; Gre2p [Nguyen 2019]; NADPH-dependent methylglyoxal reductase [Nguyen 2019]

References:
[Murata 1985a] Murata, K.; Fukuda, Y.; Simosaka, M.; Watanabe, K.; Saikusa, T.; Kimura, A. Metabolism of 2-oxoaldehyde in yeasts. Purification and characterization of NADPH-dependent methylglyoxal-reducing enzyme from Saccharomyces cerevisiae (1985), Eur. J. Biochem., 151, 631-636.
[Murata 1985b] Murata, K.; Fukuda, Y.; Shimosaka, M.; Watanabe, K.; Saikusa, T.; Kimura, A. Phenotypic character of the methylglyoxal resistance gene in Saccharomyces cerevisiae: expression in Escherichia coli and application to breeding wild-type yeast strains (1985), Appl. Environ. Microbiol., 50, 1200-1207.
[Murata 1986] Murata, K.; Inoue, Y.; Saikusa, T.; Watanabe, K.; Fukuda, Y.; Shimosaka, M.; Kimura, A. Metabolism of alpha-ketoglutarate in yeasts: inducible formation of methylglyoxal reductase and its relation to growth arrest of Saccharomyces cerevisiae (1986), J. Ferment. Technol., 64, 1-4.
[Inoue 1988] Inoue, Y.; Rhee, H.; Watanabe, K.; Murata, K.; Kimura, A. Metabolism of 2-oxoaldehyde in mold. Purification and characterization of two methylglyoxal reductases from Aspergillus niger (1988), Eur. J. Biochem., 171, 213-218.
[Chen 2003] Chen, C.N.; Porubleva, L.; Shearer, G.; Svrakic, M.; Holden, L.G.; Dover, J.L.; Johnston, M.; Chitnis, P.R.; Kohl, D.H. Associating protein activities with their genes: rapid identification of a gene encoding a methylglyoxal reductase in the yeast Saccharomyces cerevisiae (2003), Yeast, 20, 545-554.
[Xu 2006] Xu, D.; Liu, X.; Guo, C.; Zhao, J. Methylglyoxal detoxification by an aldo-keto reductase in the cyanobacterium Synechococcus sp. PCC 7002 (2006), Microbiology, 152, 2013-2021.
[Hauser 2007] Hauser, M.; Horn, P.; Tournu, H.; Hauser, N.C.; Hoheisel, J.D.; Brown, A.J.; Dickinson, J.R. A transcriptome analysis of isoamyl alcohol-induced filamentation in yeast reveals a novel role for Gre2p as isovaleraldehyde reductase (2007), FEMS Yeast Res., 7, 84-92.
[Breicha 2010] Breicha, K.; Mueller, M.; Hummel, W.; Niefind, K. Crystallization and preliminary crystallographic analysis of Gre2p, an NADP(+)-dependent alcohol dehydrogenase from Saccharomyces cerevisiae (2010), Acta Crystallogr. Sect. F, 66, 838-841.
[Akita 2015] Akita, H.; Watanabe, M.; Suzuki, T.; Nakashima, N.; Hoshino, T. Molecular cloning and characterization of two YGL039w genes encoding broad specificity NADPH-dependent aldehyde reductases from Kluyveromyces marxianus strain DMB1 (2015), FEMS Microbiol. Lett., 362, fnv116.
[Guo 2014a] Guo, P.C.; Bao, Z.Z.; Ma, X.X.; Xia, Q.; Li, W.F. Structural insights into the cofactor-assisted substrate recognition of yeast methylglyoxal/isovaleraldehyde reductase Gre2 (2014), Biochim. Biophys. Acta, 1844, 1486-1492.
[Rodriguez 2001] Rodriguez, S.; Kayser, M.M.; Stewart, J.D. Highly stereoselective reagents for beta-keto ester reductions by genetic engineering of bakers yeast (2001), J. Am. Chem. Soc., 123, 1547-1555.
[Warringer 2006] Warringer, J.; Blomberg, A. Involvement of yeast YOL151W/GRE2 in ergosterol metabolism (2006), Yeast, 23, 389-398.
[Guo 2014b] Guo, P.C.; Bao, Z.Z.; Ma, X.X.; Xia, Q.; Li, W.F. Structural insights into the cofactor-assisted substrate recognition of yeast methylglyoxal/isovaleraldehyde reductase Gre2 (2014), Biochim. Biophys. Acta, 1844, 1486-1492 .
[Nguyen 2019] Nguyen, G.; Kim, S.; Jin, H.; Cho, D.; Chun, H.; Kim, W.; Chang, J. Crystal structure of NADPH-dependent methylglyoxal reductase Gre2 from Candida albicans (2019), Crystals, 9, 471 .
[Borelli 2019] Borelli, G.; Fiamenghi, M.B.; Dos Santos, L.V.; Carazzolle, M.F.; Pereira, G.A.G.; Jose, J. Positive selection evidence in xylose-related genes suggests methylglyoxal reductase as a target for the improvement of yeasts fermentation in industry (2019), Genome Biol. Evol., 11, 1923-1938 .